MNXR111120: R07492

Reaction: 5-dehydroepisterol = 24-methylenecholesterol
Not balanced or not checked.
Compounds:
- 5-dehydroepisterol (MNXM1370323; chebi:52972), C28H44O, charge 0, SMILES C=C(CC[C@@H](C)[C@H]1CC[C@H]2C3=CC=C4C[C@@H](O)CC[C@]4(C)[C@H]3CC[C@]12C)C(C)C
- 24-methylenecholesterol (MNXM734746; chebi:19812), C28H46O, charge 0, SMILES C=C(CC[C@@H](C)[C@H]1CC[C@H]2[C@@H]3CC=C4C[C@@H](O)CC[C@]4(C)[C@H]3CC[C@]12C)C(C)C
EC numbers: 1.3.1.21 (7-dehydrocholesterol reductase)

The same reaction in each source database:
- KEGG R07492: 5-Dehydroepisterol <=> 24-Methylenecholesterol
- ModelSEED rxn07323 (R07492): 2 H+ + 5-Dehydroepisterol = 24-Methylenecholesterol
